Regulon: fhpR regulon
Organism: Pseudomonas aeruginosa PAO1
Source: Abasy Atlas
Regulator gene: PA2665, anaerobic nitric oxide reductase transcriptional regulator

Activated targets (1):
- hmp (PA2664), nitric oxide dioxygenase: strong evidence

Repressed targets (1):
- fhpR (PA2665), anaerobic nitric oxide reductase transcriptional regulator: strong evidence
